MIR4688 (Homo sapiens): relations recorded in Comparative Toxicogenomics Database

MIR4688 is affected by doxorubicin [PMID 26842497]; sodium arsenite [PMID 29207610, 34032870].